Curated chemical-gene interactions, Comparative Toxicogenomics Database
Organism: Mus musculus

The compound results in increased expression of mRNA:
- Actb, Actr3, Arhgdia, C1qbp, Calr, Cct5, Cct6a, Cox5a, Crk, Dock7, Dpysl2, G3bp1, Gdi2, Gmps, Hdac1, Hint1, Hnrnpab, Hnrnpf, Hnrnpk, Hspa8, Hspd1, Isyna1, Nmral1, Nucb1, Pa2g4, Pdia3, Pgam1, Ppp2r1a, Rpl27, Rpl9, Rplp0, Rpsa, Sephs1, Tcp1, Thop1, Tuba1a, Tuba1b, U2af2, Vcp, Ywhae (PMID 20493250)
- Ctnnb1, Lrp5, Tnfrsf11b (PMID 24742230)
- Cyp1a1, Nqo1 (PMID 1311272)
- Hmgcr, Insig1 (PMID 19260826)
- Fbxo32 (PMID 19406843)
- Wee1 (PMID 22712078)

The compound results in decreased expression of mRNA:
- Actb, Ahcy, Anxa4, Anxa5, Casp3, Cct8, Cdc42, Clic1, Dctn2, Ddt, Dlst, Dstn, Eef2, Eif3i, Erp29, Fscn1, Gale, Hnrnpdl, Hnrnpk, Hsp90ab1, Ipo5, Krt18, Lasp1, Oat, Pdia3, Pdia4, Pgam1, Pkm, Ppp1ca, Psma3, Psma6, Psmc2, Rab1a, Rhoa, Ruvbl2, Sae1, Stip1, Tuba1b, Tubb5, Tufm, Usp5, Vcp (PMID 20493250)
- Abca1 (PMID 19260826)
- Tnfsf11 (PMID 24742230)

The compound affects the expression of mRNA:
- Abcg5, Abcg8, Adipoq, Apoe, Hmgcr, Lipc, Lpl, Scarb1 (PMID 27208389)

The compound results in increased expression of protein:
- Gap43, Th (PMID 20694854)
- Fbxo32 (PMID 19406843)
- Kras (PMID 12907238)
- Mstn (PMID 33034787)
- Pten (PMID 16425225)

The compound results in increased activity of protein:
- Casp3, Casp8, Casp9 (PMID 15180944)
- Casp2 (PMID 16234849)
- Kras (PMID 17005160)

The compound results in decreased expression of protein:
- Flot1 (PMID 12628479)
- Irf4 (PMID 33034787)
- Itgb1 (PMID 12405293)

The compound affects the localization of protein:
- Bax (PMID 15180944)
- Kras (PMID 12106604)

The compound results in decreased activity of protein:
- Abcc1 (PMID 18056276)

The compound results in decreased phosphorylation of protein:
- Foxo1 (PMID 33034787)

The compound results in increased secretion of protein:
- Plat (PMID 12405293)

The compound results in decreased secretion of protein:
- Plau (PMID 12405293)

Interactions in context:
- [Dietary Fats co-treated with the compound] affects the expression of ABCA1 mRNA (PMID 29852127)
- Doxorubicin inhibits the reaction [the compound results in increased expression of ABCC1 mRNA] (PMID 22712078)
- [the compound results in decreased activity of ABCC1 protein] which results in increased susceptibility to Antimony Sodium Gluconate (PMID 18056276)
- [Dietary Fats co-treated with the compound] affects the expression of ABCG5 mRNA (PMID 29852127)
- [Dietary Fats co-treated with the compound] affects the expression of ACACA mRNA (PMID 29852127)
- [Dietary Fats co-treated with the compound] affects the expression of ACOX1 mRNA (PMID 29852127)
- [Dietary Fats co-treated with the compound] affects the expression of ACSS2 mRNA (PMID 29852127)
- [Dietary Fats co-treated with the compound] affects the expression of ADIPOQ mRNA (PMID 29852127)
- [Dietary Fats co-treated with the compound] affects the expression of APOE mRNA (PMID 29852127)
- the compound inhibits the reaction [Doxorubicin results in increased expression of BRCA2 mRNA] (PMID 22712078)
- the compound promotes the reaction [RHOB protein binds to CASP2 protein] (PMID 16234849)
- the compound inhibits the reaction [Doxorubicin results in increased expression of CCN2 mRNA] (PMID 22712078, 28710503)
- the compound inhibits the reaction [Epirubicin results in increased expression of CCN2 mRNA] (PMID 22712078)
- the compound inhibits the reaction [IFNG results in increased expression of CD40 mRNA] (PMID 17507688)
- the compound inhibits the reaction [Doxorubicin results in increased expression of CDKN1A mRNA] (PMID 22712078)
- the compound inhibits the reaction [Doxorubicin results in increased expression of CYP1A1 mRNA] (PMID 22712078)
- the compound results in increased expression of and results in increased activity of CYP1A1 protein (PMID 1311272)
- [Dietary Fats co-treated with the compound] affects the expression of FADS2 mRNA (PMID 29852127)
- geranylgeranyl pyrophosphate inhibits the reaction [the compound results in increased expression of FBXO32 mRNA] (PMID 19406843)
- geranylgeranyl pyrophosphate inhibits the reaction [the compound results in increased expression of FBXO32 protein] (PMID 19406843)
- the compound promotes the reaction [Fenofibrate results in increased expression of FBXO32 protein] (PMID 33408297)
- Mevalonic Acid inhibits the reaction [the compound results in increased expression of FBXO32 mRNA] (PMID 19406843)
- Mevalonic Acid inhibits the reaction [the compound results in increased expression of FBXO32 protein] (PMID 19406843)
- [Dietary Fats co-treated with the compound] affects the expression of FDPS mRNA (PMID 29852127)
- the compound inhibits the reaction [Doxorubicin results in increased expression of FOS mRNA] (PMID 22712078)
- the compound promotes the reaction [Fenofibrate results in increased expression of FOXO1 protein] (PMID 33408297)
- [Dietary Fats co-treated with the compound] affects the expression of FSN mRNA (PMID 29852127)
- [Dietary Fats co-treated with the compound] affects the expression of G6PD mRNA (PMID 29852127)
- [Dietary Fats co-treated with the compound] affects the expression of GK mRNA (PMID 29852127)
- [Buthionine Sulfoximine co-treated with the compound co-treated with Gemfibrozil] results in increased expression of GPT protein (PMID 30853469)
- the compound inhibits the reaction [Dietary Fats results in increased expression of GPT protein] (PMID 29852127)
- the compound inhibits the reaction [Doxorubicin results in increased expression of GPX1 mRNA] (PMID 28710503)
- the compound inhibits the reaction [Cisplatin results in increased expression of H2AX protein modified form] (PMID 26739623)
- the compound inhibits the reaction [Doxorubicin results in increased expression of H2AX protein modified form] (PMID 28710503)
- the compound inhibits the reaction [Doxorubicin results in increased phosphorylation of H2AX protein] (PMID 22712078)
- [Dietary Fats co-treated with the compound] affects the expression of HMGCR mRNA (PMID 29852127)
- [Dietary Fats co-treated with the compound] affects the expression of HMGCS1 mRNA (PMID 29852127)
- the compound inhibits the reaction [Doxorubicin results in increased expression of HMOX1 mRNA] (PMID 28710503)
- IGF1 protein results in decreased susceptibility to the compound (PMID 9525472)
- [Alendronate co-treated with the compound co-treated with lipopolysaccharide, E coli O55-B5] results in increased secretion of IL18 protein (PMID 21430599)
- geraniol inhibits the reaction [[Alendronate co-treated with the compound co-treated with lipopolysaccharide, E coli O55-B5] results in increased secretion of IL18 protein] (PMID 21430599)
- geraniol promotes the reaction [lonafarnib inhibits the reaction [[Alendronate co-treated with the compound co-treated with lipopolysaccharide, E coli O55-B5] results in increased secretion of IL18 protein]] (PMID 21430599)
- geraniol promotes the reaction [manumycin inhibits the reaction [[Alendronate co-treated with the compound co-treated with lipopolysaccharide, E coli O55-B5] results in increased secretion of IL18 protein]] (PMID 21430599)
- geraniol promotes the reaction [tipifarnib inhibits the reaction [[Alendronate co-treated with the compound co-treated with lipopolysaccharide, E coli O55-B5] results in increased secretion of IL18 protein]] (PMID 21430599)
- lonafarnib inhibits the reaction [[Alendronate co-treated with the compound co-treated with lipopolysaccharide, E coli O55-B5] results in increased secretion of IL18 protein] (PMID 21430599)
- manumycin inhibits the reaction [[Alendronate co-treated with the compound co-treated with lipopolysaccharide, E coli O55-B5] results in increased secretion of IL18 protein] (PMID 21430599)
- tipifarnib inhibits the reaction [[Alendronate co-treated with the compound co-treated with lipopolysaccharide, E coli O55-B5] results in increased secretion of IL18 protein] (PMID 21430599)
- [Alendronate co-treated with the compound co-treated with lipopolysaccharide, E coli O55-B5] results in increased secretion of IL1B protein (PMID 21430599)
- geraniol inhibits the reaction [[Alendronate co-treated with the compound co-treated with lipopolysaccharide, E coli O55-B5] results in increased secretion of IL1B protein] (PMID 21430599)
- geraniol promotes the reaction [lonafarnib inhibits the reaction [[Alendronate co-treated with the compound co-treated with lipopolysaccharide, E coli O55-B5] results in increased secretion of IL1B protein]] (PMID 21430599)
- geraniol promotes the reaction [manumycin inhibits the reaction [[Alendronate co-treated with the compound co-treated with lipopolysaccharide, E coli O55-B5] results in increased secretion of IL1B protein]] (PMID 21430599)
- geraniol promotes the reaction [tipifarnib inhibits the reaction [[Alendronate co-treated with the compound co-treated with lipopolysaccharide, E coli O55-B5] results in increased secretion of IL1B protein]] (PMID 21430599)
- lonafarnib inhibits the reaction [[Alendronate co-treated with the compound co-treated with lipopolysaccharide, E coli O55-B5] results in increased secretion of IL1B protein] (PMID 21430599)
- the compound inhibits the reaction [Lipopolysaccharides results in increased expression of IL1B mRNA] (PMID 18809656)
- manumycin inhibits the reaction [[Alendronate co-treated with the compound co-treated with lipopolysaccharide, E coli O55-B5] results in increased secretion of IL1B protein] (PMID 21430599)
- tipifarnib inhibits the reaction [[Alendronate co-treated with the compound co-treated with lipopolysaccharide, E coli O55-B5] results in increased secretion of IL1B protein] (PMID 21430599)
- the compound inhibits the reaction [Particulate Matter results in increased expression of IL24 protein] (PMID 39029221)
- the compound inhibits the reaction [Doxorubicin results in increased expression of IL6 mRNA] (PMID 28710503)
- [Dietary Fats co-treated with the compound] affects the expression of INSIG1 mRNA (PMID 29852127)
- [Dietary Fats co-treated with the compound] affects the expression of INSIG2 mRNA (PMID 29852127)
- [Dietary Fats co-treated with the compound] affects the expression of IRS1 mRNA (PMID 29852127)
- [Dietary Fats co-treated with the compound] affects the expression of IRS2 mRNA (PMID 29852127)
- the compound inhibits the reaction [Doxorubicin results in increased expression of JUN mRNA] (PMID 22712078)
- [Buthionine Sulfoximine co-treated with the compound co-treated with Gemfibrozil] results in increased expression of LCN2 mRNA (PMID 30853469)
- [Dietary Fats co-treated with the compound] affects the expression of LDLR mRNA (PMID 29852127)
- [Dietary Fats co-treated with the compound] affects the expression of LPL mRNA (PMID 29852127)
- the compound inhibits the reaction [Doxorubicin results in increased expression of MFN2 mRNA] (PMID 28710503)
- [Buthionine Sulfoximine co-treated with the compound co-treated with Gemfibrozil] results in increased expression of MIR133B mRNA (PMID 30853469)
- [Buthionine Sulfoximine co-treated with the compound co-treated with Gemfibrozil] results in increased expression of MIR206 mRNA (PMID 30853469)
- the compound inhibits the reaction [Doxorubicin results in increased expression of MMP3 mRNA] (PMID 28710503)
- Doxorubicin inhibits the reaction [the compound results in increased expression of NFE2L2 mRNA] (PMID 22712078)
- the compound inhibits the reaction [Doxorubicin results in increased expression of NFE2L2 mRNA] (PMID 28710503)
- the compound inhibits the reaction [Lipopolysaccharides results in increased expression of NOS2 mRNA] (PMID 18809656)
- the compound inhibits the reaction [Doxorubicin results in increased expression of NPPA mRNA] (PMID 28710503)
- [Dietary Fats co-treated with the compound] affects the expression of PCK1 mRNA (PMID 29852127)
- 7-ketocholesterol inhibits the reaction [PON3 protein results in increased metabolism of the compound] (PMID 12615656)
- Phosphatidylcholines inhibits the reaction [PON3 protein results in increased metabolism of the compound] (PMID 12615656)
- PON3 protein results in increased metabolism of the compound (PMID 12615656)
- [Dietary Fats co-treated with the compound] affects the expression of PPARG mRNA (PMID 29852127)
- PPARG affects the reaction [the compound results in increased expression of PTEN protein] (PMID 16425225)
- the compound inhibits the reaction [Doxorubicin results in increased expression of PPARGC1A mRNA] (PMID 28710503)
- the compound results in decreased geranoylation of and affects the localization of RHOA protein (PMID 12405293)
- [Buthionine Sulfoximine co-treated with the compound co-treated with Gemfibrozil] results in increased expression of S100A8 mRNA (PMID 30853469)
- [Buthionine Sulfoximine co-treated with the compound co-treated with Gemfibrozil] results in increased expression of S100A9 mRNA (PMID 30853469)
- [Dietary Fats co-treated with the compound] affects the expression of SCAP mRNA (PMID 29852127)
- [Chloroquine co-treated with the compound] inhibits the reaction [SCARB1 protein results in increased abundance of Progesterone] (PMID 20404351)
- [Dietary Fats co-treated with the compound] affects the expression of SCD1 mRNA (PMID 29852127)
- [Dietary Fats co-treated with the compound] affects the expression of SREBF1 mRNA (PMID 29852127)
- [Dietary Fats co-treated with the compound] affects the expression of SREBF2 mRNA (PMID 29852127)
- Mevalonic Acid inhibits the reaction [the compound results in increased expression of TH protein] (PMID 20694854)
- [Alendronate co-treated with the compound co-treated with lipopolysaccharide, E coli O55-B5] results in increased secretion of TNF protein (PMID 21430599)
- geraniol inhibits the reaction [[Alendronate co-treated with the compound co-treated with lipopolysaccharide, E coli O55-B5] results in increased secretion of TNF protein] (PMID 21430599)
- geraniol promotes the reaction [lonafarnib inhibits the reaction [[Alendronate co-treated with the compound co-treated with lipopolysaccharide, E coli O55-B5] results in increased secretion of TNF protein]] (PMID 21430599)
- geraniol promotes the reaction [manumycin inhibits the reaction [[Alendronate co-treated with the compound co-treated with lipopolysaccharide, E coli O55-B5] results in increased secretion of TNF protein]] (PMID 21430599)
- geraniol promotes the reaction [tipifarnib inhibits the reaction [[Alendronate co-treated with the compound co-treated with lipopolysaccharide, E coli O55-B5] results in increased secretion of TNF protein]] (PMID 21430599)
- lonafarnib inhibits the reaction [[Alendronate co-treated with the compound co-treated with lipopolysaccharide, E coli O55-B5] results in increased secretion of TNF protein] (PMID 21430599)
- the compound inhibits the reaction [Doxorubicin results in increased expression of TNF mRNA] (PMID 22712078)
- the compound inhibits the reaction [Lipopolysaccharides results in increased expression of TNF mRNA] (PMID 18809656)
- the compound inhibits the reaction [Lipopolysaccharides results in increased expression of TNF protein] (PMID 18809656)
- manumycin inhibits the reaction [[Alendronate co-treated with the compound co-treated with lipopolysaccharide, E coli O55-B5] results in increased secretion of TNF protein] (PMID 21430599)
- the compound inhibits the reaction [Doxorubicin results in increased expression of TOP2A mRNA] (PMID 22712078)
- the compound promotes the reaction [Fenofibrate results in increased expression of TRIM63 protein] (PMID 33408297)
- [Dietary Fats co-treated with the compound] affects the expression of UCP2 mRNA (PMID 29852127)
- the compound inhibits the reaction [Doxorubicin results in increased expression of WEE1 mRNA] (PMID 22712078)

Effects on cell and tissue processes:
- benzoylcarbonyl-aspartyl-glutamyl-valyl-aspartyl-fluoromethyl ketone inhibits the reaction [the compound results in increased apoptotic process], in Breast, Cell Line, Tumor (PMID 15180944)
- benzyloxycarbonyl-leucyl-glutamyl-histidyl-aspartic acid fluoromethyl ketone inhibits the reaction [the compound results in increased apoptotic process], in Breast, Cell Line, Tumor (PMID 15180944)
- the compound results in increased apoptotic process, in B-Lymphocytes, Cells, Cultured (PMID 7794281)
- the compound results in increased apoptotic process, in Myocytes, Cardiac, Cells, Cultured (PMID 16234849)
- the compound results in increased apoptotic process, in Cell Line, Tumor (PMID 20694854)
- the compound results in increased apoptotic process, in Breast, Cell Line, Tumor (PMID 15180944)
- Mevalonic Acid inhibits the reaction [the compound results in increased apoptotic process], in Cell Line, Tumor (PMID 20694854)
- toxB protein, Clostridium difficile inhibits the reaction [the compound results in increased apoptotic process], in Myocytes, Cardiac, Cells, Cultured (PMID 16234849)
- the compound affects cell cycle, in B-Lymphocytes, Cells, Cultured (PMID 7794281)
- the compound affects cell cycle, in Breast, Cell Line, Tumor (PMID 15180944)
- geranylgeraniol inhibits the reaction [the compound results in increased cell death], in NIH 3T3 Cells (PMID 9018116)
- the compound results in increased cell death, in NIH 3T3 Cells (PMID 9018116)
- the compound results in increased cell death, in Muscle, Smooth, Vascular, Cells, Cultured (PMID 10856525)
- Mevalonic Acid inhibits the reaction [the compound results in increased cell death], in Muscle, Smooth, Vascular, Cells, Cultured (PMID 10856525)
- the compound results in decreased cell differentiation, in B-Lymphocytes, Cells, Cultured (PMID 7794281)
- the compound results in increased cell differentiation, in Cell Line, Tumor (PMID 20694854)
- Mevalonic Acid inhibits the reaction [the compound results in increased cell differentiation], in Cell Line, Tumor (PMID 20694854)
- Cholesterol inhibits the reaction [the compound results in decreased cell population proliferation], in Phagocytes, Cell Line (PMID 19260826)
- Desmosterol inhibits the reaction [the compound results in decreased cell population proliferation], in Phagocytes, Cell Line (PMID 19260826)
- the compound results in decreased cell population proliferation, in Phagocytes, Cell Line (PMID 19260826)
- the compound results in decreased cell population proliferation, in Muscle, Smooth, Vascular, Cells, Cultured (PMID 10856525)
- the compound results in decreased cell population proliferation, in B-Lymphocytes, Cells, Cultured (PMID 7794281)
- the compound results in decreased cell population proliferation, in Breast, Cell Line, Tumor (PMID 15180944)
- Mevalonic Acid inhibits the reaction [the compound results in decreased cell population proliferation], in Muscle, Smooth, Vascular, Cells, Cultured (PMID 10856525)
- the compound inhibits the reaction [Dietary Fats results in increased cholesterol biosynthetic process], in Blood (PMID 27208389)
- the compound inhibits the reaction [Dietary Fats results in increased cholesterol biosynthetic process], in Liver (PMID 27208389, 29852127)
- the compound inhibits the reaction [Dietary Fats results in increased cholesterol biosynthetic process], in Serum (PMID 29852127)
- the compound promotes the reaction [Dietary Fats results in increased cholesterol biosynthetic process], in Feces (PMID 29852127)
- the compound results in decreased cortical actin cytoskeleton organization, in Mammary Glands, Animal, Cell Line, Tumor (PMID 12405293)
- the compound inhibits the reaction [Doxorubicin results in decreased hemoglobin metabolic process], in Blood (PMID 28710503)
- geranylgeraniol promotes the reaction [the compound results in decreased MAPK cascade], in NIH 3T3 Cells (PMID 9018116)
- the compound results in decreased MAPK cascade, in NIH 3T3 Cells (PMID 9018116)
- the compound results in decreased microtubule cytoskeleton organization, in Mammary Glands, Animal, Cell Line, Tumor (PMID 12405293)
- the compound results in increased negative regulation of cell adhesion, in Mammary Glands, Animal, Cell Line, Tumor (PMID 12405293)
- Mevalonic Acid inhibits the reaction [the compound results in increased negative regulation of cell adhesion], in Mammary Glands, Animal, Cell Line, Tumor (PMID 12405293)
- the compound results in increased negative regulation of cell migration, in Mammary Glands, Animal, Cell Line, Tumor (PMID 12405293)
- Mevalonic Acid inhibits the reaction [the compound results in increased negative regulation of cell migration], in Mammary Glands, Animal, Cell Line, Tumor (PMID 12405293)
- the compound results in increased negative regulation of cell population proliferation, in Leukocytes, Tumor Cells, Cultured (PMID 1988098)
- mevalonolactone inhibits the reaction [the compound results in increased negative regulation of cell population proliferation], in Leukocytes, Tumor Cells, Cultured (PMID 1988098)
- [Alendronate co-treated with the compound co-treated with lipopolysaccharide, E coli O55-B5] results in increased negative regulation of cholesterol biosynthetic process, in RAW 264.7 Cells (PMID 21430599)
- [Alendronate co-treated with the compound] results in increased negative regulation of cholesterol biosynthetic process, in RAW 264.7 Cells (PMID 21430599)
- geraniol inhibits the reaction [[Alendronate co-treated with the compound co-treated with lipopolysaccharide, E coli O55-B5] results in increased negative regulation of cholesterol biosynthetic process], in RAW 264.7 Cells (PMID 21430599)
- lipopolysaccharide, E coli O55-B5 promotes the reaction [[Alendronate co-treated with the compound] results in increased negative regulation of cholesterol biosynthetic process], in RAW 264.7 Cells (PMID 21430599)
- lonafarnib inhibits the reaction [[Alendronate co-treated with the compound co-treated with lipopolysaccharide, E coli O55-B5] results in increased negative regulation of cholesterol biosynthetic process], in RAW 264.7 Cells (PMID 21430599)
- manumycin inhibits the reaction [[Alendronate co-treated with the compound co-treated with lipopolysaccharide, E coli O55-B5] results in increased negative regulation of cholesterol biosynthetic process], in RAW 264.7 Cells (PMID 21430599)
- tipifarnib inhibits the reaction [[Alendronate co-treated with the compound co-treated with lipopolysaccharide, E coli O55-B5] results in increased negative regulation of cholesterol biosynthetic process], in RAW 264.7 Cells (PMID 21430599)
- Farnesol inhibits the reaction [the compound results in increased negative regulation of fat cell differentiation], in 3T3-L1 Cells (PMID 8773465)
- geraniol inhibits the reaction [the compound results in increased negative regulation of fat cell differentiation], in 3T3-L1 Cells (PMID 8773465)
- the compound results in increased negative regulation of fat cell differentiation, in 3T3-L1 Cells (PMID 8773465)
- the compound results in increased negative regulation of focal adhesion assembly, in Mammary Glands, Animal, Cell Line, Tumor (PMID 12405293)
- the compound results in increased negative regulation of protein targeting to membrane, in Mammary Glands, Animal, Cell Line, Tumor (PMID 12405293)
- [the compound results in increased negative regulation of protein targeting to membrane] which affects the localization of RHOA protein, in Mammary Glands, Animal, Cell Line, Tumor (PMID 12405293)
- the compound inhibits the reaction [Lipopolysaccharides results in increased nitric oxide biosynthetic process], in RAW 264.7 Cells (PMID 22185406)
- the compound inhibits the reaction [Lipopolysaccharides results in increased nitric oxide production involved in inflammatory response], in RAW 264.7 Cells (PMID 18809656)
- the compound inhibits the reaction [Lipopolysaccharides results in increased nitric oxide production involved in inflammatory response], in Macrophages, Peritoneal, Cells, Cultured (PMID 18809656)
- IGF1 protein inhibits the reaction [the compound results in increased positive regulation of apoptotic process], in Colon, Cell Line, Tumor (PMID 9525472)
- the compound inhibits the reaction [Cisplatin results in increased positive regulation of apoptotic process], in Kidney (PMID 26739623)
- the compound inhibits the reaction [Doxorubicin results in increased positive regulation of apoptotic process], in Heart (PMID 28710503)
- the compound results in increased positive regulation of apoptotic process, in Colon, Cell Line, Tumor (PMID 9525472)
- the compound results in increased positive regulation of cell death, in RAW 264.7 Cells (PMID 18809656)
- the compound results in increased positive regulation of cell death, in Macrophages, Peritoneal, Cells, Cultured (PMID 18809656)
- the compound inhibits the reaction [Doxorubicin results in decreased positive regulation of erythrocyte differentiation], in Blood (PMID 28710503)
- [Alendronate co-treated with the compound co-treated with lipopolysaccharide, E coli O55-B5] results in increased positive regulation of inflammatory response, in RAW 264.7 Cells (PMID 21430599)
- geraniol inhibits the reaction [[Alendronate co-treated with the compound co-treated with lipopolysaccharide, E coli O55-B5] results in increased positive regulation of inflammatory response], in RAW 264.7 Cells (PMID 21430599)
- geraniol promotes the reaction [lonafarnib inhibits the reaction [[Alendronate co-treated with the compound co-treated with lipopolysaccharide, E coli O55-B5] results in increased positive regulation of inflammatory response]], in RAW 264.7 Cells (PMID 21430599)
- geraniol promotes the reaction [manumycin inhibits the reaction [[Alendronate co-treated with the compound co-treated with lipopolysaccharide, E coli O55-B5] results in increased positive regulation of inflammatory response]], in RAW 264.7 Cells (PMID 21430599)
- geraniol promotes the reaction [tipifarnib inhibits the reaction [[Alendronate co-treated with the compound co-treated with lipopolysaccharide, E coli O55-B5] results in increased positive regulation of inflammatory response]], in RAW 264.7 Cells (PMID 21430599)
- lonafarnib inhibits the reaction [[Alendronate co-treated with the compound co-treated with lipopolysaccharide, E coli O55-B5] results in increased positive regulation of inflammatory response], in RAW 264.7 Cells (PMID 21430599)
- manumycin inhibits the reaction [[Alendronate co-treated with the compound co-treated with lipopolysaccharide, E coli O55-B5] results in increased positive regulation of inflammatory response], in RAW 264.7 Cells (PMID 21430599)
- tipifarnib inhibits the reaction [[Alendronate co-treated with the compound co-treated with lipopolysaccharide, E coli O55-B5] results in increased positive regulation of inflammatory response], in RAW 264.7 Cells (PMID 21430599)
- the compound results in decreased positive regulation of leukocyte proliferation, in Blood (PMID 28710503)
- the compound inhibits the reaction [Doxorubicin results in increased positive regulation of mitotic cell cycle], in Heart (PMID 28710503)
- geranylgeraniol promotes the reaction [the compound results in decreased protein prenylation], in NIH 3T3 Cells (PMID 9018116)
- the compound results in decreased protein prenylation, in NIH 3T3 Cells (PMID 9018116)
- the compound inhibits the reaction [Dietary Fats affects regulation of cell diameter], in Adipocytes, Brown (PMID 27208389)
- the compound inhibits the reaction [Dietary Fats affects regulation of cell size], in Adipose Tissue, Brown, Adipocytes (PMID 29852127)
- [Cilastatin, Imipenem Drug Combination results in increased response to xenobiotic stimulus] which results in increased susceptibility to the compound (PMID 18809656)
- the compound results in increased response to xenobiotic stimulus (PMID 18809656)
- [the compound results in increased response to xenobiotic stimulus] which results in increased susceptibility to Cilastatin, Imipenem Drug Combination (PMID 18809656)
- the compound inhibits the reaction [Dietary Fats results in increased triglyceride biosynthetic process], in Blood (PMID 27208389)
- the compound promotes the reaction [Dietary Fats results in increased triglyceride biosynthetic process], in Feces (PMID 29852127)

Compound: Lovastatin (MeSH D008148)
